Metomidate hydrochloride
KEGG drug D08211
Also called: Hypnodil [veterinary] (TN)

Properties
  Formula: C13H14N2O2. HCl
  Exact mass: 266.0822
  Mol weight: 266.72

Efficacy
  Sedative-hypnotic (veterinary)

Comment
  Chemical structure group: DG01821

Cross-references
  CAS: 35944-74-2
  PubChem: 96024899
  LigandBox: D08211
  NIKKAJI: J365.011A
